Organism: Homo sapiens
EC: 3.1.3.16
Location: Nucleus; Cytoplasm
General function: Involved in catalytic activity
Specific function: Protein phosphatase that inactivates multifunctional CaM kinases such as CAMK4 and CAMK2 (By similarity). Dephosphorylates and inactivates PAK. May play a role in the inhibition of actin fiber stress breakdown and in morphological changes driven by TNK2/CDC42.
Domains: PP2C (PF00481)

## Reactions
A phosphoprotein + Water = a protein + Phosphate (experimental data)

## Associated metabolites
Magnesium; Manganese; Calcium; Phosphate; Water

## Gene Ontology
Biological process: cellular response to drug; peptidyl-threonine dephosphorylation; negative regulation of protein kinase activity; positive regulation of stress fiber assembly
Cellular component: cytoplasm; nucleolus; protein complex
Component: protein complex; macromolecular complex; protein serine/threonine phosphatase complex
Function: hydrolase activity, acting on ester bonds; catalytic activity; hydrolase activity; phosphoric ester hydrolase activity; phosphatase activity; phosphoprotein phosphatase activity; protein serine/threonine phosphatase activity
Molecular function: protein serine/threonine phosphatase activity; metal ion binding
Process: cellular metabolic process; phosphorus metabolic process; phosphate metabolic process; metabolic process; dephosphorylation; protein amino acid dephosphorylation

## References
PMID 17974005, PMID 16959974, PMID 10470851, PMID 11864573, PMID 15496589, PMID 16269004

Protein: Protein phosphatase 1E (gene PPM1E, UniProt Q8WY54, HMDBP08795); also called Ca(2+)/calmodulin-dependent protein kinase phosphatase N, CaMKN, CaMKP-N, CaMKP-nucleus, Partner of PIX 1, Partner of PIX-alpha, Partner of PIXA